Glycine, serine and threonine metabolism in Escherichia coli
Subsystem of Kim2021 - Development of a Genome-Scale Metabolic Model and Phenome Analysis of the Probiotic Escherichia coli Strain Nissle 1917 (BioModels BIOMD0000001062), a genome-scale metabolic model of Escherichia coli. It holds 28 reactions and 35 genes.
The model assigns no subsystems; reactions are grouped by the KEGG pathway of their KEGG reaction, so a group may be only a fragment of its pathway.

- Hydroxypyruvate + H+ + NADPH -> (R)-Glycerate + NADP+ in the cytosol. Hydroxypyruvate reductase (NADPH) (EC 1.1.1.79, 1.1.1.81), encoded by ghrA or ghrB. Rhea 18660, 18659; KEGG R01392; MetaNetX MNXR100336.
- ATP + (R)-Glycerate -> D-Glycerate 2-phosphate + ADP + H+ in the cytosol. Glycerate kinase (EC 2.7.1.31, 2.7.1.165), encoded by garK. Rhea 27380, 27378; KEGG R08572; MetaNetX MNXR100329.
- D-Glycerate 2-phosphate <-> 3-Phospho-D-glycerate in the cytosol. Phosphoglycerate mutase (EC 5.4.2.1, 5.4.2.11, 5.4.2.12), encoded by gpmA or gpmM. Rhea 15902, 15903; KEGG R01518; MetaNetX MNXR102547.
- 3-Phospho-D-glycerate + NAD+ -> 3-Phosphohydroxypyruvate + H+ + NADH in the cytosol. Phosphoglycerate dehydrogenase (EC 1.1.1.95), encoded by serA. Rhea 12644, 12643; KEGG R01513; MetaNetX MNXR102527.
- 3-Phosphohydroxypyruvate + L-Glutamate -> O-Phospho-L-serine + 2-Oxoglutarate in the cytosol. Phosphoserine transaminase (EC 2.6.1.52), encoded by serC. Rhea 14331, 14329; KEGG R04173; MetaNetX MNXR103225.
- H2O + O-Phospho-L-serine -> Phosphate + L-Serine in the cytosol. Phosphoserine phosphatase (L-serine) (EC 3.1.3.3), encoded by serB. Rhea 21208, 21211; KEGG R00582; MetaNetX MNXR103260.
- L-Serine -> Ammonium + Pyruvate in the cytosol. L-serine deaminase (EC 4.3.1.15, 4.3.1.19, 4.3.1.17), encoded by tdcG or sdaA or sdaB or tnaA or tdcB. Rhea 19170, 19169; KEGG R00220, R00223; MetaNetX MNXR104339.
- L-Serine + 5,6,7,8-Tetrahydrofolate <-> Glycine + H2O + 5,10-Methylenetetrahydrofolate in the cytosol. Glycine hydroxymethyltransferase, reversible (EC 2.1.2.1), encoded by glyA. Rhea 15481, 15483; KEGG R00945; MetaNetX MNXR100142.
- Acetyl-CoA + Glycine <-> L-2-Amino-3-oxobutanoate + CoA in the cytosol. Glycine C-acetyltransferase (EC 2.3.1.29, 2.3.1.37), encoded by kbl. Rhea 20736, 20737; KEGG R00371; MetaNetX MNXR100313.
- C'-(3-Indolyl)-glycerol 3-phosphate + L-Serine -> Glyceraldehyde 3-phosphate + H2O + L-Tryptophan in the cytosol. Tryptophan synthase (indoleglycerol phosphate) (EC 4.2.1.20), encoded by trpA and trpB. Rhea 10535, 10533; KEGG R02722; MetaNetX MNXR104343.
- ATP + (R)-Glycerate -> 3-Phospho-D-glycerate + ADP + H+ in the cytosol. Glycerate kinase (EC 2.7.1.31), encoded by glxK. Rhea 23518, 23519; KEGG R01514; MetaNetX MNXR100328.
- L-Homoserine + ATP -> O-Phospho-L-homoserine + ADP + H+ in the cytosol. Homoserine kinase (EC 2.7.1.39), encoded by thrB. Rhea 13985, 13987; KEGG R01771; MetaNetX MNXR100737.
- H2O + O-Phospho-L-homoserine -> Phosphate + L-Threonine in the cytosol. Threonine synthase (EC 4.2.3.1), encoded by thrC. Rhea 10842, 10841; KEGG R01466; MetaNetX MNXR104846.
- L-Threonine + NAD+ -> L-2-Amino-3-oxobutanoate + H+ + NADH in the cytosol. L-threonine dehydrogenase (EC 1.1.1.103), encoded by tdh or yiaY. Rhea 13161, 13164; KEGG R01465; MetaNetX MNXR103402.
- L-Threonine -> 2-Oxobutanoate + Ammonium in the cytosol. L-threonine deaminase (EC 4.3.1.19), encoded by ilvA or tdcB. Rhea 22108, 22111; KEGG R00996; MetaNetX MNXR104714.
- L-Threonine -> Acetaldehyde + Glycine in the cytosol. Threonine aldolase (EC 4.1.2.5, 4.1.2.48), encoded by glyA or ltaE. Rhea 19625, 19626; KEGG R00751; MetaNetX MNXR104833.
- H+ + Hydroxypyruvate + NADH -> (R)-Glycerate + NAD+ in the cytosol. Hydroxypyruvate reductase (NADH) (EC 1.1.1.26, 1.1.1.29, 1.1.1.81), encoded by ghrA or ghrB. Rhea 17906, 17907; KEGG R01388; MetaNetX MNXR100325.
- L-Aspartate + ATP <-> 4-Phospho-L-aspartate + ADP in the cytosol. Aspartate kinase (EC 2.7.2.4), encoded by thrA or metL or lysC. Rhea 23779, 23777; KEGG R00480; MetaNetX MNXR96085.
- L-Aspartate 4-semialdehyde + NADP+ + Phosphate <-> 4-Phospho-L-aspartate + H+ + NADPH in the cytosol. Aspartate-semialdehyde dehydrogenase (EC 1.2.1.11), encoded by asd. Rhea 24285, 24284; KEGG R02291; MetaNetX MNXR96039.
- L-Homoserine + NADP+ <-> L-Aspartate 4-semialdehyde + H+ + NADPH in the cytosol. Homoserine dehydrogenase (NADPH) (EC 1.1.1.3), encoded by metL or thrA. Rhea 15761, 15764; KEGG R01775; MetaNetX MNXR100734.
- Choline + NAD+ -> Betaine aldehyde + H+ + NADH in the cytosol. Choline dehydrogenase (EC 1.1.1.1), encoded by betA. Rhea 33054, 33052; KEGG R08557; MetaNetX MNXR96697.
- Betaine aldehyde + H2O + NAD+ -> Glycine betaine + 2 H+ + NADH in the cytosol. Betaine-aldehyde dehydrogenase (EC 1.2.1.8), encoded by betB. Rhea 15305, 15306; KEGG R02565; MetaNetX MNXR96237.
- Betaine aldehyde + H2O + NADP+ -> Glycine betaine + 2 H+ + NADPH in the cytosol. Betaine-aldehyde dehydrogenase (EC 1.2.1.8), encoded by betB. Rhea 30070, 30069; KEGG R02566; MetaNetX MNXR96238.
- H2O + O-Phospho-L-serine -> Phosphate + L-Serine in the periplasm. Phospho-L-serine phosphatase (periplasmic) (EC 3.1.3.3), encoded by aphA or phoA. Rhea 21208, 21211; KEGG R00582; MetaNetX MNXR103260.
- Sarcosine + H2O + O2 -> Formaldehyde + Glycine + Hydrogen peroxide in the cytosol. Sarcosine oxidase (EC 1.5.3.1), encoded by solA. Rhea 13315, 13314; KEGG R00610; MetaNetX MNXR104272.
- D-Serine -> Ammonium + Pyruvate in the cytosol. D-serine deaminase (EC 4.3.1.18), encoded by dsdA. Rhea 13980, 13979; KEGG R00221; MetaNetX MNXR104338.
- Aminoacetone + H2O + O2 -> Hydrogen peroxide + Methylglyoxal + Ammonium in the cytosol. Aminoacetone:oxygen oxidoreductase(deaminating)(flavin-containing) (EC 1.4.3.4, 1.4.3.21, 1.4.3.6), no gene assigned. Rhea 28187, 28189; KEGG R02529; MetaNetX MNXR95149.
- Aminoacetone + H+ + NADH <-> 1-Aminopropan-2-ol + NAD+ in the cytosol. Aminopropanol dehydrogenase reversible (EC 2.3.1.37, 1.1.1.75), encoded by gldA. Rhea 16520, 16519; KEGG R03759; MetaNetX MNXR95894.

Genes: tdcG, sdaA, sdaB, tnaA, tdcB, tdh, yiaY, glyA, kbl, ghrA, ghrB, thrB, thrC, betB, thrA, metL, lysC, asd, trpA, trpB, garK, serC, serB, betA, aphA, phoA, solA, ilvA, serA, dsdA, gpmA, gpmM, glxK, ltaE, gldA